Relations of Homo sapiens COIL in Comparative Toxicogenomics Database, through Pathway Commons
Gene-to-gene relations here were derived automatically, often by joining two papers through a shared chemical. They need not mean that one gene acts on the other.

COIL has its state changed by OGA.
COIL is affected by FR900359 [PMID 37730182]; Lactic Acid [PMID 30851411]; all-trans-retinoic acid [PMID 21934132]; aristolochic acid A [PMID 33212167]; benzo[a]pyrene [PMID 27901495]; caffeine [PMID 35688186]; camptothecin [PMID 33770205]; cisplatin [PMID 27392435]; copper(II) sulfate [PMID 19549813]; coumarin [PMID 35688186]; cyclosporin A [PMID 25562108]; enzyme inhibitor [PMID 23301498]; ethyl methanesulfonate [PMID 23649840]; formaldehyde [PMID 20655997]; ivermectin [PMID 32959892]; methyl methanesulfonate [PMID 23649840, 26011545]; ozone [PMID 35430440]; paracetamol [PMID 21420995]; potassium dichromate [PMID 23718831]; quercetin [PMID 21632981]; ribonucleotide; rotenone [PMID 33512557]; trichostatin A [PMID 24935251, 28542535]; urethane [PMID 28818685]; valproic acid [PMID 21427059, 23179753, 24935251, 25979313, 27188386].